Organism: Homo sapiens

Regulation collected from pathway and interaction resources:
AR (Androgen receptor) regulates transcription of [this gene product] [HTRIdb; PMID 20610535]
PPARA (Peroxisome proliferator-activated receptor alpha) induces transcription of [this gene product] [ExTRI, NTNU.Curated; PMID 18288265]

Intercellular roles and location: intracellular, peripheral

Target: ETFDH
Identifier: Q16134
Protein name: Electron transfer flavoprotein-ubiquinone oxidoreductase, mitochondrial